Reactions recorded in BMDB (Bos taurus)

DG(18:2(9Z,12Z)/18:2(9Z,12Z)/0:0) + Docosanoyl-CoA => TG(18:2(9Z,12Z)/18:2(9Z,12Z)/22:0) + Coenzyme A; enzyme: diacylglycerol o-acyltransferase 1
DG(18:2(9Z,12Z)/18:2(9Z,12Z)/0:0) + Erucoyl-CoA => TG(18:2(9Z,12Z)/18:2(9Z,12Z)/22:1(13Z)) + Coenzyme A; enzyme: diacylglycerol o-acyltransferase 1
DG(18:2(9Z,12Z)/18:2(9Z,12Z)/0:0) + Clupanodonyl CoA => TG(18:2(9Z,12Z)/18:2(9Z,12Z)/22:5(7Z,10Z,13Z,16Z,19Z)) + Coenzyme A; enzyme: diacylglycerol o-acyltransferase 1
DG(18:2(9Z,12Z)/18:3(6Z,9Z,12Z)/0:0) + Gamma-linolenoyl-CoA => TG(18:2(9Z,12Z)/18:3(6Z,9Z,12Z)/18:3(6Z,9Z,12Z)) + Coenzyme A; enzyme: diacylglycerol o-acyltransferase 1
DG(18:2(9Z,12Z)/18:3(6Z,9Z,12Z)/0:0) + Eicosanoyl-CoA => TG(18:2(9Z,12Z)/18:3(6Z,9Z,12Z)/20:0) + Coenzyme A; enzyme: diacylglycerol o-acyltransferase 1
DG(18:2(9Z,12Z)/18:3(6Z,9Z,12Z)/0:0) + Gondoyl-CoA => TG(18:2(9Z,12Z)/18:3(6Z,9Z,12Z)/20:1(11Z))[iso6] + Coenzyme A; enzyme: diacylglycerol o-acyltransferase 1
DG(18:2(9Z,12Z)/18:3(6Z,9Z,12Z)/0:0) + 5Z,8Z,11Z,14Z-eicosatetraenonyl-CoA => TG(18:2(9Z,12Z)/18:3(6Z,9Z,12Z)/20:4(5Z,8Z,11Z,14Z)) + Coenzyme A; enzyme: diacylglycerol o-acyltransferase 1
DG(18:2(9Z,12Z)/18:3(6Z,9Z,12Z)/0:0) + Docosanoyl-CoA => TG(18:2(9Z,12Z)/18:3(6Z,9Z,12Z)/22:0) + Coenzyme A; enzyme: diacylglycerol o-acyltransferase 1
DG(18:2(9Z,12Z)/18:3(6Z,9Z,12Z)/0:0) + Erucoyl-CoA => TG(18:2(9Z,12Z)/18:3(6Z,9Z,12Z)/22:1(13Z)) + Coenzyme A; enzyme: diacylglycerol o-acyltransferase 1
DG(18:2(9Z,12Z)/18:3(6Z,9Z,12Z)/0:0) + Clupanodonyl CoA => TG(18:2(9Z,12Z)/18:3(6Z,9Z,12Z)/22:5(7Z,10Z,13Z,16Z,19Z)) + Coenzyme A; enzyme: diacylglycerol o-acyltransferase 1
DG(18:2(9Z,12Z)/18:3(9Z,12Z,15Z)/0:0) + Eicosanoyl-CoA => TG(18:2(9Z,12Z)/18:3(9Z,12Z,15Z)/20:0) + Coenzyme A; enzyme: diacylglycerol o-acyltransferase 1
DG(18:2(9Z,12Z)/18:3(9Z,12Z,15Z)/0:0) + Gondoyl-CoA => TG(18:2(9Z,12Z)/18:3(9Z,12Z,15Z)/20:1(11Z))[iso6] + Coenzyme A; enzyme: diacylglycerol o-acyltransferase 1
DG(18:2(9Z,12Z)/18:3(9Z,12Z,15Z)/0:0) + 5Z,8Z,11Z,14Z-eicosatetraenonyl-CoA => TG(18:2(9Z,12Z)/18:3(9Z,12Z,15Z)/20:4(5Z,8Z,11Z,14Z)) + Coenzyme A; enzyme: diacylglycerol o-acyltransferase 1
DG(18:2(9Z,12Z)/18:3(9Z,12Z,15Z)/0:0) + Docosanoyl-CoA => TG(18:2(9Z,12Z)/18:3(9Z,12Z,15Z)/22:0) + Coenzyme A; enzyme: diacylglycerol o-acyltransferase 1
DG(18:2(9Z,12Z)/18:3(9Z,12Z,15Z)/0:0) + Erucoyl-CoA => TG(18:2(9Z,12Z)/18:3(9Z,12Z,15Z)/22:1(13Z)) + Coenzyme A; enzyme: diacylglycerol o-acyltransferase 1
DG(18:2(9Z,12Z)/18:3(9Z,12Z,15Z)/0:0) + Clupanodonyl CoA => TG(18:2(9Z,12Z)/18:3(9Z,12Z,15Z)/22:5(7Z,10Z,13Z,16Z,19Z)) + Coenzyme A; enzyme: diacylglycerol o-acyltransferase 1
DG(18:2(9Z,12Z)/18:4(6Z,9Z,12Z,15Z)/0:0) + Eicosanoyl-CoA => TG(18:2(9Z,12Z)/18:4(6Z,9Z,12Z,15Z)/20:0)[iso6] + Coenzyme A; enzyme: diacylglycerol o-acyltransferase 1
DG(18:2(9Z,12Z)/18:4(6Z,9Z,12Z,15Z)/0:0) + 5Z,8Z,11Z,14Z-eicosatetraenonyl-CoA => TG(18:2(9Z,12Z)/18:4(6Z,9Z,12Z,15Z)/20:4(5Z,8Z,11Z,14Z)) + Coenzyme A; enzyme: diacylglycerol o-acyltransferase 1
DG(18:2(9Z,12Z)/18:4(6Z,9Z,12Z,15Z)/0:0) + Clupanodonyl CoA => TG(18:2(9Z,12Z)/18:4(6Z,9Z,12Z,15Z)/22:5(7Z,10Z,13Z,16Z,19Z)) + Coenzyme A; enzyme: diacylglycerol o-acyltransferase 1
DG(18:2(9Z,12Z)/20:0/0:0) + Eicosanoyl-CoA => TG(18:2(9Z,12Z)/20:0/20:0) + Coenzyme A; enzyme: diacylglycerol o-acyltransferase 1
DG(18:2(9Z,12Z)/20:0/0:0) + Gondoyl-CoA => TG(18:2(9Z,12Z)/20:0/20:1(11Z)) + Coenzyme A; enzyme: diacylglycerol o-acyltransferase 1
DG(18:2(9Z,12Z)/20:0/0:0) + 5Z,8Z,11Z,14Z-eicosatetraenonyl-CoA => TG(18:2(9Z,12Z)/20:0/20:4(5Z,8Z,11Z,14Z)) + Coenzyme A; enzyme: diacylglycerol o-acyltransferase 1
DG(18:2(9Z,12Z)/20:0/0:0) + Docosanoyl-CoA => TG(18:2(9Z,12Z)/20:0/22:0) + Coenzyme A; enzyme: diacylglycerol o-acyltransferase 1
DG(18:2(9Z,12Z)/20:0/0:0) + Erucoyl-CoA => TG(18:2(9Z,12Z)/20:0/22:1(13Z)) + Coenzyme A; enzyme: diacylglycerol o-acyltransferase 1
DG(18:2(9Z,12Z)/20:0/0:0) + Clupanodonyl CoA => TG(18:2(9Z,12Z)/20:0/22:5(7Z,10Z,13Z,16Z,19Z)) + Coenzyme A; enzyme: diacylglycerol o-acyltransferase 1
DG(18:2(9Z,12Z)/20:1(11Z)/0:0) + Gondoyl-CoA => TG(18:2(9Z,12Z)/20:1(11Z)/20:1(11Z)) + Coenzyme A; enzyme: diacylglycerol o-acyltransferase 1
DG(18:2(9Z,12Z)/20:1(11Z)/0:0) + 5Z,8Z,11Z,14Z-eicosatetraenonyl-CoA => TG(18:2(9Z,12Z)/20:1(11Z)/20:4(5Z,8Z,11Z,14Z)) + Coenzyme A; enzyme: diacylglycerol o-acyltransferase 1
DG(18:2(9Z,12Z)/20:1(11Z)/0:0) + Docosanoyl-CoA => TG(18:2(9Z,12Z)/20:1(11Z)/22:0) + Coenzyme A; enzyme: diacylglycerol o-acyltransferase 1
DG(18:2(9Z,12Z)/20:1(11Z)/0:0) + Erucoyl-CoA => TG(18:2(9Z,12Z)/20:1(11Z)/22:1(13Z)) + Coenzyme A; enzyme: diacylglycerol o-acyltransferase 1
DG(18:2(9Z,12Z)/20:1(11Z)/0:0) + Clupanodonyl CoA => TG(18:2(9Z,12Z)/20:1(11Z)/22:5(7Z,10Z,13Z,16Z,19Z)) + Coenzyme A; enzyme: diacylglycerol o-acyltransferase 1
DG(18:2(9Z,12Z)/20:2(11Z,14Z)/0:0) + 5Z,8Z,11Z,14Z-eicosatetraenonyl-CoA => TG(18:2(9Z,12Z)/20:2n6/20:4(5Z,8Z,11Z,14Z)) + Coenzyme A; enzyme: diacylglycerol o-acyltransferase 1
DG(18:2(9Z,12Z)/20:2(11Z,14Z)/0:0) + Clupanodonyl CoA => TG(18:2(9Z,12Z)/20:2n6/22:5(7Z,10Z,13Z,16Z,19Z)) + Coenzyme A; enzyme: diacylglycerol o-acyltransferase 1
DG(18:2(9Z,12Z)/20:3(5Z,8Z,11Z)/0:0) + 5Z,8Z,11Z,14Z-eicosatetraenonyl-CoA => TG(18:2(9Z,12Z)/20:3(5Z,8Z,11Z)/20:4(5Z,8Z,11Z,14Z)) + Coenzyme A; enzyme: diacylglycerol o-acyltransferase 1
DG(18:2(9Z,12Z)/20:3(5Z,8Z,11Z)/0:0) + Clupanodonyl CoA => TG(18:2(9Z,12Z)/20:3(5Z,8Z,11Z)/22:5(7Z,10Z,13Z,16Z,19Z)) + Coenzyme A; enzyme: diacylglycerol o-acyltransferase 1
DG(18:2(9Z,12Z)/20:3(8Z,11Z,14Z)/0:0) + 5Z,8Z,11Z,14Z-eicosatetraenonyl-CoA => TG(18:2(9Z,12Z)/20:3n6/20:4(5Z,8Z,11Z,14Z)) + Coenzyme A; enzyme: diacylglycerol o-acyltransferase 1
DG(18:2(9Z,12Z)/20:4(5Z,8Z,11Z,14Z)/0:0) + 5Z,8Z,11Z,14Z-eicosatetraenonyl-CoA => TG(18:2(9Z,12Z)/20:4(5Z,8Z,11Z,14Z)/20:4(5Z,8Z,11Z,14Z)) + Coenzyme A; enzyme: diacylglycerol o-acyltransferase 1
DG(18:2(9Z,12Z)/20:4(5Z,8Z,11Z,14Z)/0:0) + Clupanodonyl CoA => TG(18:2(9Z,12Z)/20:4(5Z,8Z,11Z,14Z)/22:5(7Z,10Z,13Z,16Z,19Z)) + Coenzyme A; enzyme: diacylglycerol o-acyltransferase 1
DG(18:2(9Z,12Z)/20:4(8Z,11Z,14Z,17Z)/0:0) + Clupanodonyl CoA => TG(18:2(9Z,12Z)/20:4(8Z,11Z,14Z,17Z)/22:5(7Z,10Z,13Z,16Z,19Z)) + Coenzyme A; enzyme: diacylglycerol o-acyltransferase 1
DG(18:2(9Z,12Z)/20:5(5Z,8Z,11Z,14Z,17Z)/0:0) + Clupanodonyl CoA => TG(18:2(9Z,12Z)/20:5(5Z,8Z,11Z,14Z,17Z)/22:5(7Z,10Z,13Z,16Z,19Z)) + Coenzyme A; enzyme: diacylglycerol o-acyltransferase 1
DG(18:2(9Z,12Z)/22:0/0:0) + Docosanoyl-CoA => TG(18:2(9Z,12Z)/22:0/22:0) + Coenzyme A; enzyme: diacylglycerol o-acyltransferase 1
DG(18:2(9Z,12Z)/22:0/0:0) + Erucoyl-CoA => TG(18:2(9Z,12Z)/22:0/22:1(13Z)) + Coenzyme A; enzyme: diacylglycerol o-acyltransferase 1
DG(18:2(9Z,12Z)/22:0/0:0) + Clupanodonyl CoA => TG(18:2(9Z,12Z)/22:0/22:5(7Z,10Z,13Z,16Z,19Z)) + Coenzyme A; enzyme: diacylglycerol o-acyltransferase 1
DG(18:2(9Z,12Z)/22:1(13Z)/0:0) + Erucoyl-CoA => TG(18:2(9Z,12Z)/22:1(13Z)/22:1(13Z)) + Coenzyme A; enzyme: diacylglycerol o-acyltransferase 1
DG(18:2(9Z,12Z)/22:1(13Z)/0:0) + Clupanodonyl CoA => TG(18:2(9Z,12Z)/22:1(13Z)/22:5(7Z,10Z,13Z,16Z,19Z)) + Coenzyme A; enzyme: diacylglycerol o-acyltransferase 1
DG(18:2(9Z,12Z)/22:2(13Z,16Z)/0:0) + Clupanodonyl CoA => TG(18:2(9Z,12Z)/22:2(13Z,16Z)/22:5(7Z,10Z,13Z,16Z,19Z)) + Coenzyme A; enzyme: diacylglycerol o-acyltransferase 1
DG(18:2(9Z,12Z)/22:4(7Z,10Z,13Z,16Z)/0:0) + Clupanodonyl CoA => TG(18:2(9Z,12Z)/22:4(7Z,10Z,13Z,16Z)/22:5(7Z,10Z,13Z,16Z,19Z)) + Coenzyme A; enzyme: diacylglycerol o-acyltransferase 1
DG(18:2(9Z,12Z)/22:5(4Z,7Z,10Z,13Z,16Z)/0:0) + Clupanodonyl CoA => TG(18:2(9Z,12Z)/22:5(4Z,7Z,10Z,13Z,16Z)/22:5(7Z,10Z,13Z,16Z,19Z)) + Coenzyme A; enzyme: diacylglycerol o-acyltransferase 1
DG(18:2(9Z,12Z)/22:5(7Z,10Z,13Z,16Z,19Z)/0:0) + Clupanodonyl CoA => TG(18:2(9Z,12Z)/22:5(7Z,10Z,13Z,16Z,19Z)/22:5(7Z,10Z,13Z,16Z,19Z)) + Coenzyme A; enzyme: diacylglycerol o-acyltransferase 1
DG(18:3(6Z,9Z,12Z)/18:3(6Z,9Z,12Z)/0:0) + Gamma-linolenoyl-CoA => TG(18:3(6Z,9Z,12Z)/18:3(6Z,9Z,12Z)/18:3(6Z,9Z,12Z)) + Coenzyme A; enzyme: diacylglycerol o-acyltransferase 1
DG(18:3(6Z,9Z,12Z)/18:3(6Z,9Z,12Z)/0:0) + Eicosanoyl-CoA => TG(18:3(6Z,9Z,12Z)/18:3(6Z,9Z,12Z)/20:0)[iso3] + Coenzyme A; enzyme: diacylglycerol o-acyltransferase 1
DG(18:3(6Z,9Z,12Z)/18:3(6Z,9Z,12Z)/0:0) + Gondoyl-CoA => TG(18:3(6Z,9Z,12Z)/18:3(6Z,9Z,12Z)/20:1(11Z)) + Coenzyme A; enzyme: diacylglycerol o-acyltransferase 1
DG(18:3(6Z,9Z,12Z)/18:3(6Z,9Z,12Z)/0:0) + 5Z,8Z,11Z,14Z-eicosatetraenonyl-CoA => TG(18:3(6Z,9Z,12Z)/18:3(6Z,9Z,12Z)/20:4(5Z,8Z,11Z,14Z)) + Coenzyme A; enzyme: diacylglycerol o-acyltransferase 1
DG(18:3(6Z,9Z,12Z)/18:3(6Z,9Z,12Z)/0:0) + Docosanoyl-CoA => TG(18:3(6Z,9Z,12Z)/18:3(6Z,9Z,12Z)/22:0) + Coenzyme A; enzyme: diacylglycerol o-acyltransferase 1
DG(18:3(6Z,9Z,12Z)/18:3(6Z,9Z,12Z)/0:0) + Erucoyl-CoA => TG(18:3(6Z,9Z,12Z)/18:3(6Z,9Z,12Z)/22:1(13Z)) + Coenzyme A; enzyme: diacylglycerol o-acyltransferase 1
DG(18:3(6Z,9Z,12Z)/18:3(6Z,9Z,12Z)/0:0) + Clupanodonyl CoA => TG(18:3(6Z,9Z,12Z)/18:3(6Z,9Z,12Z)/22:5(7Z,10Z,13Z,16Z,19Z)) + Coenzyme A; enzyme: diacylglycerol o-acyltransferase 1
DG(18:3(6Z,9Z,12Z)/18:3(9Z,12Z,15Z)/0:0) + Eicosanoyl-CoA => TG(18:3(6Z,9Z,12Z)/18:3(9Z,12Z,15Z)/20:0)[iso6] + Coenzyme A; enzyme: diacylglycerol o-acyltransferase 1
DG(18:3(6Z,9Z,12Z)/18:3(9Z,12Z,15Z)/0:0) + Gondoyl-CoA => TG(18:3(6Z,9Z,12Z)/18:3(9Z,12Z,15Z)/20:1(11Z)) + Coenzyme A; enzyme: diacylglycerol o-acyltransferase 1
DG(18:3(6Z,9Z,12Z)/18:3(9Z,12Z,15Z)/0:0) + 5Z,8Z,11Z,14Z-eicosatetraenonyl-CoA => TG(18:3(6Z,9Z,12Z)/18:3(9Z,12Z,15Z)/20:4(5Z,8Z,11Z,14Z)) + Coenzyme A; enzyme: diacylglycerol o-acyltransferase 1
DG(18:3(6Z,9Z,12Z)/18:3(9Z,12Z,15Z)/0:0) + Docosanoyl-CoA => TG(18:3(6Z,9Z,12Z)/18:3(9Z,12Z,15Z)/22:0) + Coenzyme A; enzyme: diacylglycerol o-acyltransferase 1
DG(18:3(6Z,9Z,12Z)/18:3(9Z,12Z,15Z)/0:0) + Erucoyl-CoA => TG(18:3(6Z,9Z,12Z)/18:3(9Z,12Z,15Z)/22:1(13Z)) + Coenzyme A; enzyme: diacylglycerol o-acyltransferase 1